Organism: Homo sapiens
EC: 2.7.11.22
General function: Involved in protein kinase activity
Specific function: Serine/threonine-protein kinase involved in the control of the eukaryotic cell cycle, whose activity is controlled by an associated cyclin
Domains: Pkinase (PF00069)

## Associated metabolites
Magnesium

## Gene Ontology
Function: protein kinase activity; binding; protein serine/threonine kinase activity; catalytic activity; transferase activity; transferase activity, transferring phosphorus-containing groups; kinase activity; nucleoside binding; purine nucleoside binding; adenyl nucleotide binding; adenyl ribonucleotide binding; atp binding
Process: metabolic process; phosphorylation; protein amino acid phosphorylation; phosphorus metabolic process; cellular metabolic process; phosphate metabolic process

## References
PMID 14702039, PMID 15815621, PMID 15489334, PMID 17344846, PMID 11586298, PMID 12471243

Protein: Cell division protein kinase 15 (gene CDK15, UniProt Q96Q40, HMDBP01380, locus 2q33.2); also called Amyotrophic lateral sclerosis 2 chromosomal region candidate gene 7 protein, Serine/threonine-protein kinase ALS2CR7, Serine/threonine-protein kinase PFTAIRE-2